Pathway: chorismate biosynthesis
Organism: Lachnoclostridium phytofermentans (strain ATCC 700394 / DSM 18823 / ISDg) (Clostridium phytofermentans)

Class: Metabolic intermediate biosynthesis

Sub-pathway: chorismate from D-erythrose 4-phosphate and phosphoenolpyruvate
Step 3 of 7: 3-dehydroquinate dehydratase, gene aroQ (Cphy_2531), UniProt A9KMD8, EC 4.2.1.10
  3-dehydroquinate = 3-dehydroshikimate + H2O [RHEA:21096]
  Evidence for the pathway: by sequence model
Step 7 of 7: Chorismate synthase, gene aroC (Cphy_3093), UniProt A9KQX0, EC 4.2.3.5
  5-O-(1-carboxyvinyl)-3-phosphoshikimate = chorismate + phosphate [RHEA:21020]
  Cofactors: FMNH2
  Function: Catalyzes the anti-1,4-elimination of the C-3 phosphate and the C-6 proR hydrogen from 5-enolpyruvylshikimate-3-phosphate (EPSP) to yield chorismate, which is the branch point compound that serves as the starting substrate for the three terminal pathways of aromatic amino acid biosynthesis. This reaction introduces a second double bond into the aromatic ring system.
  Evidence for the pathway: by sequence model
